# PSY1R

Organism: Arabidopsis thaliana
Source: iPTMnet
Note: the organism is that of the substrates

Substrates (phosphorylation sites) (1):
- PSY1R (Leucine-rich receptor-like protein kinase family protein): S951 (RLIMS-P); T959 (RLIMS-P); T963 (RLIMS-P); PMID 29230231
